Pathway figure: Atlantic Salmon (Salmo salar) GILL Primary Cell Culture Oxidative Stress and Cellular Damage Response Challenged with Oxytetracycline Antibiotic
Paper: Atlantic Salmon (Salmo salar) GILL Primary Cell Culture Oxidative Stress and Cellular Damage Response Challenged with Oxytetracycline Antibiotic. Luis Vargas-Chacoff, et al. Toxics. 2025 Nov;13(11). PMC12655973, F1
Text mining of the figure suggests these Homo sapiens genes: CAT

Caption: Schematic pathway of oxidative stress
